Dihydrotestosterone
Oncorhynchus mykiss, Comparative Toxicogenomics Database, MeSH D013196

Dihydrotestosterone binds to protein:
- ESR1 (PMID 11162928)

Dihydrotestosterone results in increased expression of mRNA:
- VTG1 (PMID 17823450)
